prepilin peptidase dependent protein C
KEGG ortholog K02681
Symbol: ppdC

## Functional classification
- KEGG Orthology (KO) > Brite Hierarchies > Protein families: signaling and cellular processes > Secretion system
- Secretion system > Type II secretion system > Type IVa pilus homolog protein

## Genes in model organisms
- Escherichia coli K-12 MG1655: ppdC
